One subsystem of iCstrKCNa01FB23 (BioModels MODEL2304270005), a genome-scale metabolic model of Corynebacterium striatum: 1 reaction and 2 genes.

- Beta-Alanine + ATP + (R)-Pantoate => AMP + H+ + (R)-Pantothenate + Diphosphate in the cytosol. Pantothenate synthase (EC 6.3.2.1), encoded by WP_086890706 or WP_086890871. Rhea 10912, 10913; KEGG R02473; MetaNetX MNXR4088.

Subsystem: beta-Alanine metabolism